A drug group

Class
  Anti-inflammatory
  DG01504  Nonsteroidal anti-inflammatory drug (NSAID)

Name of this drug group: Anti-inflammatory drug, propionic acid derivative
KEGG drug group DG01908

Members
  Ibuprofen
  D00126  Ibuprofen (JP18/USP/INN)  <JP/US>
  D01122  Ibuprofen piconol (JP18/USAN)  <JP>
  D04490  Ibuprofen aluminum (USAN)
  D06606  Ibuprofen lysine (USAN); Ibuprofen L-lysine (JAN)  <JP/US>
  D08058  Ibuprofen arginine salt
  D08059  Ibuprofen sodium
  D09760  Ibuprofen sodium (USAN)
  D12597  Ibuprofen trelamine (USAN)
  D12598  Ibuprofen trelamine hydrochloride (USAN)
  Naproxen
  D00118  Naproxen (JP18/USP/INN)  <JP/US>
  D00970  Naproxen sodium (USP)  <US>
  D10017  Naproxen etemesil (USAN)
  Ketoprofen
  D00132  Ketoprofen (JP18/USP/INN)  <JP/US>
  D08102  Ketoprofen lysine
  D08103  Ketoprofen sodium
  Fenoprofen
  D02350  Fenoprofen (USAN/INN)
  D00968  Fenoprofen calcium (JAN/USP)  <US>
  D01344  Fenbufen (JP18/USAN/INN)
  D03080  Benoxaprofen (USAN/INN)
  D00452  Suprofen (JAN/USP/INN)
  D05515  Pirprofen (USAN/INN)
  Flurbiprofen
  D00330  Flurbiprofen (JP18/USP/INN)  <JP/US>
  D01475  Flurbiprofen axetil (JAN)  <JP>
  D02290  Flurbiprofen sodium (USP)  <US>
  D10254  Esflurbiprofen (JAN)
  D04530  Indoprofen (USAN/INN)
  D01325  Tiaprofenic acid (JAN/INN)
  D00463  Oxaprozin (JP18/USP/INN)  <JP/US>
  D07268  Ibuproxam (INN)
  Dexibuprofen
  D03715  Dexibuprofen (USAN/INN)
  D03718  Dexibuprofen lysine (USAN)
  D07219  Flunoxaprofen (INN)
  D01513  Alminoprofen (JP18/INN)
  D07269  Dexketoprofen (INN)
  D09568  Naproxcinod (USAN/INN)
  Loxoprofen
  D08149  Loxoprofen (INN)
  D01709  Loxoprofen sodium hydrate (JP18)  <JP>
  D01865  Pelubiprofen (JAN/INN)
  D07141  Indobufen (INN)
  Piketoprofen
  D08374  Piketoprofen (INN)
  D08375  Piketoprofen hydrochloride
  D01578  Pranoprofen (JP18/INN)  <JP>
  D01547  Zaltoprofen (JP18/INN)  <JP>
  D01185  Protizinic acid (JAN/INN)
  D01851  Mepranoprofen arbamel (JAN)
  D01874  Vedaprofen (JAN/USAN/INN)
  D03410  Carprofen (USP/INN)
  D03489  Cicloprofen (USAN/INN)
  D03540  Cliprofen (USAN/INN)
  D04273  Furaprofen (USAN/INN)
  D04277  Furobufen (USAN/INN)
  D05121  Naproxol (USAN/INN)
  D08153  Mabuprofen (INN)
